One subsystem of Published model iAN840m, a genome-scale metabolic model of an organism that the file does not name: 1 reaction and 2 genes.
The model file names no subsystems; reactions are grouped by the subsystem or pathway that their identifiers have in BiGG, VMH, KEGG or MetaCyc, so a group may be only a fragment of its pathway.

- CO2_CO2 + H2O_H2O <=> H_H + Bicarbonate_CHO3 in the cytosol. HCO3 equilibration reaction (EC 4.2.1.1), encoded by cynT1 or cynT2.

Genes: cynT1, cynT2

Subsystem: Butanoate metabolism